Left side:
- a 3-acyl-sn-glycerol [3-acyl-sn-glycerol]: CHEBI:64760; formula C4H7O4R, charge 0; SMILES *C(=O)OC[C@H](O)CO
- a 1,2-diacyl-sn-glycero-3-phosphocholine [1,2-diacyl-sn-glycero-3-phosphocholine]: CHEBI:57643; formula C10H18NO8PR2, charge 0; SMILES [1*]C(=O)OC[C@H](COP(=O)([O-])OCC[N+](C)(C)C)OC([2*])=O
Right side:
- a 1,3-diacylglycerol [1,3-diglyceride]: CHEBI:47777; formula C5H6O5R2, charge 0; SMILES [1*]C(=O)OCC(O)COC([2*])=O
- a 1-acyl-sn-glycero-3-phosphocholine [1-O-acyl-sn-glycero-3-phosphocholine]: CHEBI:58168; formula C9H19NO7PR, charge 0; SMILES [1*]C(=O)OC[C@@H](O)COP(=O)([O-])OCC[N+](C)(C)C
Reaction SMILES (left to right): *C(=O)OC[C@H](O)CO.[1*]C(=O)OC[C@]([H])(COP(=O)([O-])OCC[N+](C)(C)C)OC([2*])=O>>[1*]C(=O)OCC(O)COC([2*])=O.[1*]C(=O)OC[C@@H](O)COP(=O)([O-])OCC[N+](C)(C)C
Status: preliminary, chemically balanced.

Enzymes curated in Swiss-Prot (5 proteins, 5 organisms):
- Bos taurus (Bovine): PLA2G15, Lysosomal phospholipase A and acyltransferase (Q8WMP9; physiological direction left-to-right; by similarity)
- Canis lupus familiaris (Dog) (Canis familiaris): PLA2G15, Lysosomal phospholipase A and acyltransferase (Q6XPZ3; physiological direction left-to-right; by similarity)
- Homo sapiens (Human): PLA2G15, Lysosomal phospholipase A and acyltransferase (Q8NCC3; physiological direction left-to-right; by similarity)
- Mus musculus (Mouse): Pla2g15, Lysosomal phospholipase A and acyltransferase (Q8VEB4; physiological direction left-to-right; curator inference; PMID:17626977)
- Rattus norvegicus (Rat): Pla2g15, Lysosomal phospholipase A and acyltransferase (Q675A5; physiological direction left-to-right; by similarity)

Literature: PMID:17626977

These participants make up RHEA:78131: a 3-acyl-sn-glycerol + a 1,2-diacyl-sn-glycero-3-phosphocholine = a 1,3-diacylglycerol + a 1-acyl-sn-glycero-3-phosphocholine
General form of 2 reaction(s):
- a 3-acyl-sn-glycerol + a 1,2-diacyl-sn-glycero-3-phosphocholine = a 1,3-diacyl-sn-glycerol + a 1-acyl-sn-glycero-3-phosphocholine (RHEA:39659)
- 3-hexadecanoyl-sn-glycerol + 1,2-di-(9Z-octadecenoyl)-sn-glycero-3-phosphocholine = 1-(9Z)-octadecenoyl-3-hexadecanoyl-sn-glycerol + 1-(9Z-octadecenoyl)-sn-glycero-3-phosphocholine (RHEA:77727)
